Macrophages participate in mediating inflammatory pain in GA
Gut-immunity-joint axis: a new therapeutic target for gouty arthritis. Pei Chen, et al. Front Pharmacol. 2024;15(NA). PMC10920255, F1

Macrophages participate in mediating inflammatory pain in GA. After binding to complement and IgG, MSU crystals enter macrophages via TLRs or cytosolic pathways, triggering immune and inflammatory responses and storing a large amount of pro-IL-1β. Subsequently, pro-IL-1β is delivered to the NLRP3/ASC/Caspase signaling pathway, promoting the conversion of pro-IL-1β into mature IL-1β and the secretion of other inflammatory factors such as TNF-α, MCP-1 and IL-6. On the one hand, IL-1β can promote macrophage polarization into M1 macrophages; on the other hand, it can form a positive feedback loop, further exacerbating GA pain

Text mining of the figure suggests these Homo sapiens genes: AN, TLR4, NLRP3
